Regulator: TIRAP (TIR domain containing adaptor protein)
Species: Homo sapiens
Database: CollecTRI2
Regulator class: candidate transcription cofactor
Content: signed links from curated resources and from text mining of abstracts (ExTRI2); counts in brackets are statements of an increase or a decrease

Activated targets (27):
- MMP3 (matrix metallopeptidase 3): ExTRI2; PMID 17255320
- SQSTM1 (sequestosome 1): ExTRI2; PMID 24683544
- IL1B (interleukin 1 beta): ExTRI2 (4 up, 1 down); PMID 27061018, 31222667, 26983788, 37215126, 30427314, 28844021, 25036103
- CXCL3 (C-X-C motif chemokine ligand 3): ExTRI2 (2 up, 0 down); PMID 16301656, 16785551
- TNF (tumor necrosis factor): ExTRI2 (6 up, 1 down); PMID 16301656, 31222667, 37215126, 27166096, 35884781, 17255320, 16785551
- IL15 (interleukin 15): ExTRI2 (2 up, 0 down); PMID 18583567
- TLR2 (toll like receptor 2): ExTRI2; PMID 28711717
- IRF7 (interferon regulatory factor 7): ExTRI2; PMID 33255528
- MMP1 (matrix metallopeptidase 1): ExTRI2; PMID 17255320
- IFNB1 (interferon beta 1): ExTRI2 (6 up, 1 down); PMID 26925925, 21248248, 12421970, 35884781, 11896392, 12773178, 33255528
- TLR4 (toll like receptor 4): ExTRI2 (2 up, 0 down); PMID 21248248, 26678074
- MAP3K8 (mitogen-activated protein kinase kinase kinase 8): ExTRI2; PMID 36240653
- MMP13 (matrix metallopeptidase 13): ExTRI2; PMID 17255320
- IL6 (interleukin 6): ExTRI2 (7 up, 1 down); PMID 27061018, 12421970, 16301656, 31222667, 28844021, 17255320, 16785551
- TLR10 (toll like receptor 10): ExTRI2; PMID 23002119
- MMP2 (matrix metallopeptidase 2): ExTRI2; PMID 17255320
- IRF3 (interferon regulatory factor 3): ExTRI2 (3 up, 0 down); PMID 12062447, 15841462
- MAPK8 (mitogen-activated protein kinase 8): ExTRI2; PMID 23238562
- HCAR2 (hydroxycarboxylic acid receptor 2): ExTRI2; PMID 25320346
- CD86 (CD86 molecule): ExTRI2; PMID 27061018
- CXCL6 (C-X-C motif chemokine ligand 6): ExTRI2; PMID 16785551
- VCAM1 (vascular cell adhesion molecule 1): ExTRI2; PMID 16301656
- NOS2 (nitric oxide synthase 2): ExTRI2 (2 up, 0 down); PMID 27061018, 37059259
- ITGAM (integrin subunit alpha M): ExTRI2; PMID 28132881
- NLRP3 (NLR family pyrin domain containing 3): ExTRI2; PMID 30427314
- VEGFA (vascular endothelial growth factor A): ExTRI2; PMID 17255320
- IFNG (interferon gamma): ExTRI2; PMID 35089323

Repressed targets (12):
- CIITA (class II major histocompatibility complex transactivator): ExTRI2; PMID 25182168
- CYP3A4 (cytochrome P450 family 3 subfamily A member 4): ExTRI2 (0 up, 2 down); PMID 22394353
- HRAS (HRas proto-oncogene, GTPase): ExTRI2; PMID 37515982
- ICAM1 (intercellular adhesion molecule 1): ExTRI2 (1 up, 1 down); PMID 16301656, 28844021
- IL10 (interleukin 10): ExTRI2; PMID 26323841
- IL1A (interleukin 1 alpha): ExTRI2; PMID 28844021
- KRAS (KRas proto-oncogene, GTPase): ExTRI2; PMID 37515982
- MMP9 (matrix metallopeptidase 9): ExTRI2; PMID 28844021
- NRAS (NRAS proto-oncogene, GTPase): ExTRI2; PMID 37515982
- PTGS2 (prostaglandin-endoperoxide synthase 2): ExTRI2; PMID 28844021
- TGFB1 (transforming growth factor beta 1): ExTRI2; PMID 26323841
- TNFSF11 (TNF superfamily member 11): ExTRI2; PMID 16034140

Targets with no sign in the literature, given a positive sign by the database's default rules (4):
- CCL2 (C-C motif chemokine ligand 2): ExTRI2; PMID 31222667
- CXCL10 (C-X-C motif chemokine ligand 10): ExTRI2; PMID 31678649
- MAL (mal, T cell differentiation protein (MAL blood group)): ExTRI2; PMID 17322885
- TICAM2 (TIR domain containing adaptor molecule 2): ExTRI2; PMID 12721283
